SynGO synapse annotation of Nrg1
Organism: Mus musculus
Type: Gene Ontology causal activity model
Rationale: Fig.1: "NRG1 and its receptors ErbB2 and ErbB4 are associated with cholinergic C-bouton afferents on ventral horn MNs." Fig.4: "Ultrastructural immunolocalization of NRG1 at C-type synapses on spinal cord MNs" - "All procedures gave the same result, showing an exquisite localization of NRG1 within the postsynaptic subsurface cistern in association with MN C termini (Fig. 4A-E). ". Experimental description: Fig.1: " NRG1-immunopositive spots decorated the soma and proximal dendrites of large MNs at a density of 16.20 ± 2.18/100 μm of somatic perimeter (n=67 somata from P90 mice). " Fig.4: "To determine the subcellular localization of NRG1 in MN central synapses, high-resolution immunoelectron microcopy was performed in samples of adult mouse spinal cord "
Gene products: Nrg1

Annotated activities:
1. activity of Nrg1 [confocal microscopy, electron microscopy, immunodetection assay: PMID 24803543]
   occurs in: postsynapse (part of spinal cord) [PMID 24803543]